Caption: Proposed model for the actions of H2O2 as a signaling molecule and substrate for lignification activated upon Cd exposure. Glutathione depletion is an immediate effect of Cd exposure (1). This depletion is followed by an upregulation of GSH biosynthesis (2). Hydrogen peroxide has been implied as signaling molecule regulating this upregulation (3). Glutathione is important for H2O2 homeostasis and a key component in the transcriptional activation of PAL (4). Enzymes further downstream in the lignin biosynthesis pathway were shown to be activated by H2O2 (5), although it is currently not known whether GSH is able to transcriptionally activate them as well. Furthermore, H2O2 leads to increased biosynthesis of and is a key substrate for lignifying PODs (6), the last step in lignification as an effective defense response to Cd (7). The levels of H2O2 required to activate monolignol biosynthesis transcription (5) or provide sufficient substrate for monolignol oxidation by class III PODs (6), are maintained by APX (8). In addition to being an essential substrate of APX, AsA is able to scavenge radicalized monolignols (9), with a correlation between lower or more oxidized pools of AsA and decreased lignification. Abbreviations: AsA, ascorbate; APX, ascorbate peroxidase; C3H, coumarate 3-hydroxylase; C4H, cinnamate 4-hydroxylase; CAD, cinnamyl alcohol dehydrogenase; CCR, cinnamoyl-CoA reductase; GSH, glutathione (reduced); MDHA, monodehydroascorbate; ox. ML, radicalized monolignols; PAL, phenylalanine ammonia lyase; Phe, phenylalanine; POD, peroxidases; SKDH, shikimate dehydrogenase; SOD, superoxide dismutase.
Paper: Reciprocal Interactions between Cadmium-Induced Cell Wall Responses and Oxidative Stress in Plants. Christophe Loix, et al. Front Plant Sci. 2017;8:1867. PMC5671638, F5
Pathway figure: Proposed model for the actions of H2O2 as a signaling molecule and substrate for lignification activated upon Cd exposure
